# HOXC13 (homeobox C13)

Organism: Homo sapiens
Source: CollecTRI
Content: signed transcription factor to target gene interactions collected from curated and text-mined resources

Activated targets (3):
- FOXN1 (forkhead box N1): SIGNOR; PMID 21191399
- LAMB2 (laminin subunit beta 2): SIGNOR; PMID 10835276
- ZNF521 (zinc finger protein 521): GOA; PMID 27506447

Repressed targets (3):
- DSG4 (desmoglein 4): GEREDB, SIGNOR, TRRUST; PMID 19683850
- HBB (hemoglobin subunit beta): ExTRI, GEREDB; PMID 18076876
- SPI1 (Spi-1 proto-oncogene): TRRUST; PMID 18076876

Targets with no sign in the literature, counted as activated by default (1):
- CRISP3 (cysteine rich secretory protein 3): ExTRI; PMID 16382673
